Oxygen (part 1 of 15)
Homo sapiens, Comparative Toxicogenomics Database, MeSH D010100

Oxygen deficiency results in increased expression of mRNA:
- ABCA1, ABCA10, ACER2, ACHE, ADAM12, ADAM28, ADAMTS15, ADARB2, ADGRG6, ADHFE1, ADORA2A, ADSS1, AFF3, AKAP12, ALOX5, ALPL, ANKRD45, ANTXR1, ASS1, ASXL3, BACE2, BACH1, BCKDHA, BEST4, BGN, C18orf32, C1orf21, C5orf46, CA11, CABP1, CALHM6, CCDC110, CCDC89, CCN5, CCNY, CD109, CD72, CELSR1, CFAP251, CFAP58, CHRNA1, CHRNB1, CIMAP1B, CLDN3, CLEC3B, CNKSR3, CPAMD8, CPXM2, CSGALNACT1, CTAGE6, DENND2A, DIRC3, DLL4, DNAH5, DNAH8, DNASE1L3, DOC2B, DORIP1, DUSP6, EFHB, EFNB3, ENKUR, ERRFI1, EVI2B, F8, FAM117B, FBLN2, FBLN5, FBXO32, FOLH1, FOXS1, FRAS1, FSCN2, GAD1, GADD45B, GALNT15, GALNT18, GDF6, GDF7, GJA5, GNA14, GOLGA8A, GPR160, GRIN3B, HCFC1R1, HES1, HIF3A, HMCN2, HSD17B2, HSF4, ICAM1, ICOSLG, IER3, IGFN1, IMPG2, INSR, ITGA11, ITM2A, JAM2, JUNB, KCTD16, KISS1, KLHL20, KLRD1, LEPR, LIMCH1, LINC00323, LMNTD2, LRP1, LRRK2, MAGED4B, MAGI1, MAPK13, MEF2A, METRNL, MIR503, MN1, MPP4, MROH7, MSR1, MST1, MTSS1, MYL9, MYOM1, NEDD9, NFATC2, NHS, NMU, NNAT, NOTCH3, NPR3, NTN4, NXPH4, OLFML2A, OR1L8, OR5P3, PADI2, PALM, PAPPA, PDE1A, PDE4C, PDGFRL, PDZD2, PIK3R6, PJVK, PLAC8, PLEKHA2, PNCK, PODN, PON3 (PMID 26516004)
- POTEI, POTEJ, POU5F1B, PPARG, PPP1R13L, PPP1R3G, PROM1, PSORS1C1, PTGIS, PTPRR, PURG, RAP1GAP2, RASSF4, RDH13, RGCC, RGS9, ROR1, RXFP1, S100A10, SALL4, SCUBE1, SDC2, SDCBP2, SELE, SEMA4B, SEPTIN4, SFMBT2, SGIP1, SGK2, MNMIP1, SIRPB2, SLC44A5, SLC46A3, SLC8A3, SLC9B1, SLC9C2, SMAD7, SMOC1, SNTB1, SNX33, SORBS2, SPAG4, SPTA1, SRARP, SSC5D, ST8SIA6, STAB2, SYNPO, SYTL2, TAS1R3, TCEA3, TGFBI, THBS2, TIMP3, TLE6, TMOD1, TNFAIP3, TNFRSF4, TNIP1, TNS1, TNXB, TPM1, TSPAN18, UGCG, UNC5C, UNC5CL, UPB1, VAT1L, VAV3, VCAN, WFDC3, XIRP2, ZC3H6, ZMAT1, ZNF415, ZNF578, ZNF704 (PMID 26516004)
- A2ML1, ACSS2, ADAMTS20, ADCY8, APLN, ARRDC3, BHLHE41, CCL26, CCN1, CD300A, CDH13, CFAP96, CIART, COL1A1, COL3A1, CORO2A, CREBRF, CT45A5, DNAH11, DST, DYNC2I1, EDNRB, ELAVL2, ELL2, ENTREP1, EPHA3, FABP3, FAM13A, FAM162A, GABRA2, GALNT3, GPR141, GTSE1-DT, H2AC14, HCN1, HEY2, HK2P1, HTR2C, HTR7, IFT70A, IGFBP2, IL1B, IL1RN, INSIG2, KCNJ2, KCNJ3, KDM7A, KLF6, KLF7, KRTAP19-1, KRTAP27-1, LEFTY2, LGALS9B, LINC00319, LMLN, LPL, MME, MT1E, MT1G, MT1H, MT1M, MYC, NIM1K, NOG, NPTX1, NRK, NRN1, OR51I1, P3H2, PCDH10, PCDH11X, PCDHGA8, PDGFB, PFKFB4, PGM1, PHLDA1, PPFIA4, PRELID2, PRKAA2, PRODH, PRUNE2, PTPRB, RAB17, RAB20, RIMKLA, RLF, RNF216P1, ROBO2, RORA, RPL23AP44, RPS24P9, RPS27P19, RPS8P10, SCNN1G, SDHAF4, SERPINB2, SIX1, SLC7A5P2, SNAPC1, SND1-IT1, SNORA50A, SNORA56, SNORD115-7, SNORD116-11, SNORD117, SNORD64, SPP1, STC1, SYCN, SYT4, TAS2R31, TBC1D2, TENM1, TERC, TM4SF1, TOP1P1, TRIM34, UPRT, VLDLR, WDR54, ZDBF2, ZMAT4, ZNF160, ZNF660 (PMID 24236059)
- ABCB6, ABCB9, AGRN, AK4, ALDH18A1, ARFGEF2, ARHGEF10, ARL1, ARL10, ASTN2, ATXN1, AXL, BBC3, BCAR3, BEND5, C8orf58, CDK6, CERS5, CHSY1, DDB2, DDX17, DGKA, DLL1, DNAJB2, DNAJB9, DNMBP, DPP9, DPYSL3, DUSP5, EBLN2, ELF4, ENOSF1, ERO1A, MIMS1, FAS, FOSL1, FOSL2, GADD45A, GCLC, GDF15, GPNMB, HERC3, INSIG1, ITFG2, ITGB1, KAT6B, KRT15, LAMA1, LAMA3, MAFG, MAP3K8, MTDH, MTFP1, MXI1, NAMPT, NPY1R, NR3C1, NTPCR, NUAK1, ORAI3, OXSM, PDE9A, PDIA5, PDLIM1, PHLDA3, PLEC, PLK3, PMEPA1, PPAN-P2RY11, PRDM1, PYCR1, PYGL, RAB33A, RARA, RIT1, RND1, RND3, RO60, RSL1D1, RSRC2, RUNX1, SARS1, SCAMP1, SERPINB5, SFN, SHANK3, SIAH2, SIK1, SLC16A6, SLC1A7, SLC3A2, SLC6A6, SLC7A1, SLC7A5, SLCO2B1, SMAP1, SPSB1, TFE3, TIPARP, TMEM45B, TMTC2, TNFAIP8, TNFSF9, TP53I3, TPD52L1, TRIM69, UBE2O, USP3, WWC2, YEATS2, ZNF292 (PMID 25596134)
- AKT1, ATF1, BCL10, BCL2, BCL2L1, BCL3, BIRC2, BIRC5, CASP1, CASP8, CCL2, CFLAR, CXCL8, EDARADD, ELK1, F2R, FADD, FASLG, GJA1, HMOX1, IFNA1, IFNG, IKBKB, IKBKG, IL10, IL12B, IRAK1, IRAK2, LTBR, MAP3K1, MMP7, MYD88, NFKBIA, NLRP12, NOD1, REL, RELA, RELB, RIPK1, SELL, TBK1, TICAM1, TICAM2, TLR1, TLR2, TNFRSF10A, TNFRSF10B, TNFRSF1A, TNFSF10, TNFSF14 (PMID 23452621)
- ACKR3, APOL1, ARG2, ARLN, ARRDC4, ATF3, BHLHE40, BNIP3L, CCDC80, CCNG2, COXFA4L2, EFNA1, EGLN3, ENTPD4, ETS1, FGF11, GPI, HPGD, IGFBP3, INHBA, KCTD11, KDM3A, MBNL2, MKNK2, P4HA1, PAM, PFKP, PLOD2, PPP1R3C, PTGES, PTGS2, SLC2A14, SLC2A3, SLC6A8, STC2, TMEM45A (PMID 20042640)
- ABI2, ANGPTL4, AP3B2, ARHGEF4, CALCOCO2, CEBPD, EML2, ERICH1, FLCN, GDAP2, ID2, IL12A, IL7, ITGA3, KLF4, MCHR1, PDK1, PRKD1, PTX3, RNF145, SLC16A3, SMIM14, SOD2, TCIM, TNRC6A, TSHZ2, ZFP41, ZNF224 (PMID 17175027)
- BNIP3, CCND1, CDK18, CDKN1B, CDKN1C, DCC, E2F3, EGR1, FOS, HSPB1, JUN, MDK, MOS, MPG, MT1X, MT2A, NOL3, PLCG1, PPP1R15A, RRAS, VCL, VEGFB (PMID 17914565)
- B3GNT4, DHRS3, EFNA3, FHIP1A, FOXN3, GPR146, NDNF, PDGFA, PLIN2, PPL, PPP2R5B, RRAGD, SPRY1, TCP11L2, TMEM74B, UPK1A (PMID 24403227)
- ALDOC, ANKRD37, EGLN1, ENO2, HILPDA, HK1, HK2, MDM2, MIF, NPPB, P4HA2, PDK3, TFRC (PMID 19502547)
- ALOX12, CYBB, CYGB, DUOX2, GPX2, MBL2, NCF2, PTGS1, SELENOP, SPINK1, TTN (PMID 35883890)
- ALDOA, ENO1, EPO, LDHA, PGK1 (PMID 10866824)
- COL13A1, COL7A1, LAMC1, LAMC2, MYCL (PMID 30381462)
- CYP1A1, CYP1A2, CYP2E1, SULT1E1, UGT1A1 (PMID 33811995)
- CDH2, DDIT3, VIM, ZEB1 (PMID 25351418)
- EPAS1, GNAS, IGF2 (PMID 20862257)
- ATP7A, SLC31A1 (PMID 24614111)
- CA9, LOX (PMID 18924134)
- CD36, PIK3R1 (PMID 19640849)
- CX3CR1, CXCR4 (PMID 17476338)
- ENTPD1, NT5E (PMID 27899277)
- FASN, SREBF1 (PMID 34648812)
- GAL3ST1, NOD2 (PMID 23880069)
- GAPDH, NDRG1 (PMID 10646848)
- GCLM, NQO1 (PMID 29966676)
- HIF1A, HSF1 (PMID 11424089)
- IL17D, NFE2L2 (PMID 34023435)
- L1CAM, LOXL4 (PMID 28574600)
- MRC1, MRC2 (PMID 35179300)
- SLC51A, SLC51B (PMID 24703425)
- VEGFC, VEGFD (PMID 24292262)
- ABCB1 (PMID 15604272)
- ACSL1 (PMID 33476677)
- ADM (PMID 11032871)
- ADM2 (PMID 16474185)
- ANG (PMID 16490744)
- ANGPT2 (PMID 10854229)
- ARHGAP45 (PMID 26095815)
- BACE1 (PMID 19196431)
- BAX (PMID 29690507)
- BIRC3 (PMID 17671207)
- CA12 (PMID 19695866)
- CAV1 (PMID 18717816)
- CBR1 (PMID 24975222)
- CDKN1A (PMID 19958256)
- COL18A1 (PMID 13679210)
- CP (PMID 10777486)
- CXCL12 (PMID 22652775)
- ACKR3 (PMID 27292261)
- DDIT4 (PMID 17307335)
- DUSP1 (PMID 11577072)
- ECE1 (PMID 25469848)
- EDN1 (PMID 10939628)
- ENPP2 (PMID 19028555)
- FLT1 (PMID 18679377)
- FTL (PMID 33969609)
- GAST (PMID 22593272)
- GBE1 (PMID 15094311)
- GPR68 (PMID 28174749)
- HCAR3 (PMID 16386710)
- HMGB1 (PMID 28294475)
- IGFBP1 (PMID 19924283)
- IL6 (PMID 11950692)
- KCNT2 (PMID 26100633)
- LEP (PMID 12032628)
- MIR20A (PMID 32720422)
- MIR210 (PMID 25846647)
- MMP2 (PMID 22340517)
- MMP9 (PMID 18674879)
- MT3 (PMID 12763630)
- MTOR (PMID 17968710)
- NEK8 (PMID 25451921)
- NMBR (PMID 24349381)
- NOS3 (PMID 23424623)
- NOX4 (PMID 19520921)
- PFKFB3 (PMID 16025159)
- PRNP (PMID 17387271)
- SERPINE1 (PMID 12719791)
- SERPINH1 (PMID 11739637)
- SIRT1 (PMID 22245592)
- SLC2A1 (PMID 10780954)
- SORL1 (PMID 23486467)
- TGFA (PMID 11171960)
- TKTL1 (PMID 27129235)
- TLR9 (PMID 24273604)
- TNF (PMID 26974319)
- VEGFA (PMID 10814519)
- WT1 (PMID 12738801)

Oxygen deficiency results in decreased expression of mRNA:
- ACP7, ADAMTS1, ADAMTS9, ADGRB2, AGMAT, ALDH1A2, ALYREF, ANKRD9, ANLN, ARHGAP11A, ARHGEF39, ASF1B, ATAD3A, ATAD5, AUNIP, AURKA, BCL2, BLM, BOP1, BRCA1, BRCA2, BRI3BP, BRIP1, BUB1B, C4orf46, C5orf34, CAD, CAMK2B, CCND1, CCNF, CDC25A, CDC45, CDC6, CDC7, CDCA2, CDCA3, CDCA4, CDCA5, CDCA7, CDK1, CEBPB, CENPI, CENPK, CENPL, CENPM, CENPP, CENPV, CENPX, CEP72, CEP78, CEP85, CFAP263, CHAC2, CHAF1A, CHAF1B, CHST6, CHTF18, CKAP2L, CKS2, CLEC12B, CLN6, CLPB, CLSPN, COL13A1, COMMD3-BMI1, COQ3, CORO1A, CSE1L, CTPS1, CYCS, CYP1A1, DAW1, DBF4, DCLRE1B, DCTPP1, DDX11, DHCR24, DHH, DHODH, DHRS9, DNA2, DNAJC9, DNMT1, DPF1, DSCC1, DSN1, DTL, DUSP4, E2F1, E2F2, E2F7, E2F8, EEF1E1, EEPD1, EIF2B3, EIF5AL1, ELMOD1, ELOVL6, EME1, ESCO2, ESPL1, ETV4, ETV5, EXO1, EXOSC2, EYS, FAM111B, FAM222A, RUMY4, SACK1D, FANCA, FANCB, FANCD2, FANCI, FARSB, FDXACB1, FEN1, FERMT1, FOSL1, FSTL5, G0S2, GABBR2, GALNT12, GCH1, GDF15, GINS1, GINS2, GINS4, GJA4, GMNN, GPATCH4, GRHL1, GRWD1, H1-1, H1-5, H2AC11, H2AC12, H2AC13, H2AC14, H2AC21, H2AC7, H2AC8, H2AX, H2BC11, H2BC12, H2BC13, H2BC14, H2BC17, H2BC18, H2BC21 (PMID 26516004)
- H2BC26, H2BC3, H2BC8, H3-7, H3C1, H3C12, H3C13, H3C14, H3C4, H4C9, HASPIN, HAUS8, HELLS, HES6, HGF, HMGA2, HNRNPAB, HPDL, HS3ST1, HSPA1A, HSPH1, ICMT, ID1, IFRD2, IL33R, IL31RA, IMPA2, ITPRIPL1, KBTBD11, KBTBD8, KCNAB1, KCNC4, KHK, KIF11, KIF18B, KIF19, KIF20B, KIF22, KIF24, KIFC1, LFNG, LMNB1, LMNB2, LRP8, LRR1, LRRC4, LRRC45, LYAR, LYVE1, MAD2L1, MALL, MARS2, MCM10, MCM2, MCM3, MCM6, MCM8, MELK, MEOX2, MFSD2A, MIS18A, MNS1, MON1A, MRPS26, MRTO4, MSMP, MT1X, MTFR2, MTHFD1, MYB, MYBBP1A, MYBL1, MYBL2, MYCN, MYEOV, NCAPD3, NCAPG, NCAPG2, NCAPH, NCLN, NCR3LG1, NDC1, NDUFAF4, NDUFAF8, NECTIN1, NEIL3, NES, NLRC5, NME1, NOP16, NOP2, NRROS, NSUN5, NUDT15, NUF2, NUP35, OAF, OAS3, ODC1, OIP5, ORC1, ORC6, P2RY2, PAQR4, PARPBP, PASK, PBK, PCDH9, PCDHAC2, PCNA, PDF, PDSS1, PDXP, PFAS, PGAM5, PGP, PI4K2A, PIGW, PIMREG, PITPNM3, PKMYT1, PLA2G4A, PLK1, PLK4, PLS1, PNO1, POLA1, POLA2, POLD1, POLD2, POLE2, POLQ, POLR1A, POLR1G, POLR3G, POLR3K, POP5, POP7, PPARGC1B, PPAT, PRMT3, PSMC3IP, PTGER4, PTPN7, PTX3, PUS1, PYCR3, RAD51, RAD51AP1, RAD54L (PMID 26516004)
- RBPMS2, RECQL4, RFC2, RFC4, RFC5, RFWD3, RGS4, RHEBL1, RIBC2, RMI2, RPS6KL1, RRM2, RRP9, RRS1, RTN4IP1, RTTN, S1PR3, SAC3D1, SAPCD2, SASS6, SCFD2, SDC1, SERPINB2, SERPIND1, SFMBT1, SH3TC2, SHC3, SHCBP1, SIGMAR1, SKA1, SLC19A1, SLC25A10, SLC25A15, SLC25A19, SLC27A4, SLC35E4, SLC35G1, SLC36A1, SLC43A2, SLC47A1, SLC5A6, SLC7A5, SLCO4A1, SLF1, SPAG5, SPC24, SPSB2, STEAP1, STEAP1B, STEAP2, STIL, STRIP2, SUV39H1, SYBU, SYNE3, TACC3, TAP2, TCF19, TEDC1, TEDC2, THBD, THEM6, TICRR, TIMELESS, TIPIN, TMEM154, TMEM160, TMEM171, TMEM201, TMEM38B, TMT1A, TNFSF9, TOMM40, TONSL, TOR3A, TRIM14, TRIP13, TTF2, TUBA1B, TUBA4A, TUBB4B, TUBG1, UBE2S, UBE2T, URB2, UTP15, WDHD1, WDR4, WDR62, WDR76, XRCC2, XRCC3, ZNF367, ZNF485, ZNF724, ZNF726, ZNF878, ZWINT (PMID 26516004)
- AARS1, ABCG1, ABHD4, ACSL1, AIFM2, AK3, AKR1C2, ALS2CL, ANKRA2, ASNS, ATAD2, ATOSA, BCL3, BEND6, BMF, BRD2, BTG2, CARS1, CCNE2, CMBL, COL4A1, CTDP1, CTH, CTSC, CTTN, CYP1B1, DLX1, DNAI3, DPM3, DUSP22, EIF2S2, EIF3C, ENTPD7, EP400, EPRS1, EXOC7, FABP3, MIMS2, FBXO22, FBXO30, FECH, FREM2, GABARAPL1, GALNT16, GARS1, GCLM, GCNT3, GOLIM4, GORASP1, GOT1, GPAT3, GPHN, GSR, HSPA1B, HTATIP2, IARS1, IL17RB, ISCU, KEAP1, LMCD1, LRATD2, MAN1A2, MCOLN2, NAMPT, NARS1, NCAPD2, NEDD9, NFE2L2, NIN, NINJ1, NQO1, PDK4, PHGDH, PIDD1, PIP5K1C, PIR, PNPLA6, PODXL, PPFIBP1, PPM1D, PRKAB1, PRKAB2, PRPS1, PSAT1, PSPC1, RAB26, RAB31, RNF121, RPS27L, RRM2B, RRP12, RUNX2, RXRA, SARM1, SDF2L1, SECTM1, SERTAD1, SESN1, SETX, SH3TC1, SIPA1L2, SIVA1, SLC12A8, SLC1A4, SLC1A5, SLC25A20, SLC27A2, SLC2A11, SLC6A9, SLC7A11, SON, SQSTM1, SRXN1, STRBP, SULF2, TALDO1, TARS1, TBXAS1, TIGAR, TMEM94, TNFRSF21, TOP1, TP53INP1, TP53TG1, TPCN1, TRAFD1, TRIAP1, TSPAN12, TXN, TXNRD1, UBE2G2, VDR, VIPR1, VWCE, WARS1, WDR7, WDR81, XBP1, XPC, YARS1, YTHDC2, ZMAT3, ZNF561 (PMID 25596134)
- ABCA1, ANK2, ANKRD1, B3GLCT, CCDC126, CEMIP2, CEPT1, COA7, COCH, CPS1, DDX52, DENND10, DNAJA1, EDEM3, EEF1AKMT1, FERRY3, FLRT3, FRZB, FST, FZD4, GINS3, GLB1L3, HAS2, HCCS, HOMEZ, TOR1AIP2, INTS14, KC6, KIFBP, KLHL23, LCMT2, LGR5, MED17, MIR17HG, MSX2, MTNAP1, NCOA5, NDUFAF1, NETO2, NIP7, NKAIN4, NTS, OR8I2, PAX6, PCF11, PKDCC, PLP1, POGLUT1, POLD3, POLR3B, PSMD12, RBM12, RFC3, RIDA, RNFT1, RPL14P1, RSPO3, SRSF3, SGPL1, SNORD116-11, SNORD116-28, SOAT1, SRSF6, SRSF7, TIMM23, TMBIM4, TMEM109, TOMM5, TST, TVP23B, YAE1, ZMPSTE24, ZNF140, ZNF32, ZNF415, ZNF45, ZNF566, ZNF607 (PMID 24236059)
- ABCB1, ACAA2, ADH1C, CYP1A2, CYP2C9, CYP2E1, CYP3A4, CYP7A1, DDC, GSTA1, GSTM1, MAOA, NR1I2, NR1I3, SULT2A1, TDO2, UGT1A1 (PMID 19695866)
- ARHGDIA, CEP128, CTNNB1, DAZ2, DNAH14, ERCC6L, HOXB9, MCM4, MCM5, NUCKS1, STOX1, TYRP1, USP15, WT1 (PMID 17175027)
- BAG2, GCLC, GLA, HPRT1, HSP90AA1, NOX5, NUDT1, PRNP (PMID 35883890)
- APEX1, MAP1LC3B, MSH2, PARP1, SOD1 (PMID 38909692)
- CREB1, KLF4, SLC19A2, SLC19A3, SLC44A4 (PMID 34998824)
- ABCC4, ABCC5, NHERF1, PDZK1 (PMID 25536518)
- FABP4, LIPE, SLC2A4, UCP2 (PMID 12032628)
- CPT1A, FASN, SCD (PMID 24503013)
- IL13RA2, INHBA, TNFRSF11B (PMID 20660070)
- DICER1, MIR210 (PMID 25351418)
- IREB2, TFRC (PMID 33969609)
- MMP1, MMP13 (PMID 20193091)
- AHRR (PMID 17599377)
- ALDH3A1 (PMID 14645679)
- CCL2 (PMID 14652683)
- CDH1 (PMID 22340517)
- CNR1 (PMID 21863215)
- ESR1 (PMID 30851587)
- FGF21 (PMID 22917661)
- GJA1 (PMID 18665255)
- GPR65 (PMID 28174749)
- HIF1A (PMID 20862257)
- HMOX1 (PMID 10814519)
- IL10 (PMID 26974319)
- LINC01588 (PMID 35258167)
- MIR19A (PMID 33476677)
- MLH1 (PMID 25043185)
- MME (PMID 23138928)
- NOS3 (PMID 18001528)
- RAMP2 (PMID 11754965)
- SPRY2 (PMID 20881000)
- SULT1A1 (PMID 33811995)
- USP28 (PMID 20046830)

Oxygen deficiency results in increased expression of protein:
- AXIN2, CTNNB1, FABP3, FABP7, FASN, LRP6, PLIN2, SREBF1, WNT3A (PMID 34648812)
- AKT2, BIRC2, BIRC5, NOS3, SOD2 (PMID 23452621)
- CDH5, KDR, PECAM1, SENP1, VWF (PMID 31953908)
- ACSL1, HK2, PKM, SCD (PMID 26087400)
- ABCG2, CD34, POU5F1 (PMID 23725749)
- IL17D, IL4, NFE2L2 (PMID 34023435)
- ACTA2, TGFB1 (PMID 35123992)
- ATF4, DDIT3 (PMID 14604972)
- BNIP3, MMP9 (PMID 26082309)
- CD63, CD81 (PMID 35179300)
- CKM, LDHA (PMID 22363556)
- COL2A1, SOX9 (PMID 23406266)
- COL7A1, LAMC2 (PMID 30381462)
- CX3CR1, CXCR4 (PMID 17476338)
- DDIT4, SP1 (PMID 17307335)
- ENTPD1, NT5E (PMID 27899277)
- ICAM1, TNF (PMID 19324842)
- L1CAM, SNAI2 (PMID 28574600)
- MMP2, SNAI1 (PMID 22340517)
- TRPC1, TRPC6 (PMID 30831131)
- ACKR5 (PMID 16474185)
- ADM (PMID 11032871)
- AQP1 (PMID 22415096)
- ARG2 (PMID 23424623)
- BACE1 (PMID 19196431)
- CA12 (PMID 21851094)
- CA9 (PMID 19154183)
- CAV1 (PMID 18717816)
- CBR1 (PMID 24975222)
- CCNA2 (PMID 38909692)
- CDKN1A (PMID 10951577)
- CXCL12 (PMID 22652775)
- CYCS (PMID 32298737)
- DNMT1 (PMID 18314485)
- DUSP1 (PMID 24267255)
- EDN1 (PMID 18001528)
- EGLN1 (PMID 18072750)
- EPAS1 (PMID 20554536)
- EPO (PMID 11090055)
- FLT1 (PMID 25371888)
- FTL (PMID 33969609)
- GPR4 (PMID 33161135)
- HIF1A (PMID 10646848)
- HMOX1 (PMID 27286880)
- IL6 (PMID 11950692)
- KDM3A (PMID 20881000)
- LOX (PMID 24614111)
- MDM2 (PMID 19578757)
- MYC (PMID 23568779)
- NDRG1 (PMID 11006124)
- NEK8 (PMID 25451921)
- NMBR (PMID 24349381)
- NOX4 (PMID 26906511)
- PFKFB4 (PMID 16025159)
- PIM1 (PMID 23036488)
- PLAU (PMID 29630948)
- POSTN (PMID 23728938)
- PRNP (PMID 17387271)
- PROM1 (PMID 18985161)
- PTGES (PMID 20042640)
- RELA (PMID 29685624)
- SEPTIN4 (PMID 35258167)
- SERPINE1 (PMID 12719791)
- SIRT1 (PMID 22245592)
- SLC2A1 (PMID 15525582)
- SLC2A3 (PMID 17442736)
- SLC51A (PMID 24703425)
- TGFA (PMID 11171960)
- TP53 (PMID 29690507)
- UCHL1 (PMID 32371398)
- VEGFA (PMID 12563064)
- VIM (PMID 25351418)

Oxygen deficiency results in decreased expression of protein:
- CCND1, CCNE1, DNM1, GATA3, H2AX, NANOG, POLR1A, POU5F1, SOX2 (PMID 38909692)
- APEX1, MSH2, MUTYH, NUDT1, OGG1, PCNA, POLB, RAD51 (PMID 25030372)
- SLC19A2, SLC19A3, SLC44A4 (PMID 34998824)
- BRCA1, CYP1A1 (PMID 17599377)
- CD44, DICER1 (PMID 25351418)
- EGLN1, MYC (PMID 22245592)
- GPX4, SOD1 (PMID 38666302)
- HNRNPL, WWP2 (PMID 35258167)
- IREB2, TFRC (PMID 33969609)
- KDM5B, MLH1 (PMID 25043185)
- MMP1, MMP13 (PMID 20193091)
- PPARGC1A, SREBF1 (PMID 24503013)
- BCL2 (PMID 33181113)
- BIRC5 (PMID 26540049)
- CCNB1 (PMID 34648812)
- CDH1 (PMID 22340517)
- ESR1 (PMID 19578757)
- FANCD2 (PMID 28472268)
- FASN (PMID 26087400)
- GJA1 (PMID 18665255)
- HIPK2 (PMID 19714248)
- HMOX1 (PMID 10814519)
- IL1A (PMID 8702551)
- KEAP1 (PMID 34023435)
- KL (PMID 35123992)
- MAF1 (PMID 31645432)
- MME (PMID 23138928)
- NCOA2 (PMID 26350169)
- NFE2L2 (PMID 31885778)
- NOS3 (PMID 26906511)
- PPARG (PMID 19520921)
- S100A1 (PMID 24244340)
- SIRT1 (PMID 25707573)
- SPRY2 (PMID 20881000)
- TXNRD1 (PMID 35883890)
- USP28 (PMID 20046830)
- VHL (PMID 22279137)

Oxygen deficiency affects the expression of mRNA:
- ALDH1A3, BCAT1, CAMKK2, CCDC90B, CYP1A1, DHX37, EDC3, ELK4, FAM167A, FLVCR2, FTH1, GPR87, H1-2, HSPA5, IDS, LTN1, ME1, NREP, OSGIN1, PANK1, PDE8A, PMAIP1, POLR3F, PPIG, PPP4R2, RIPOR3, SPRY1, SRD5A3, TINAG, UNKL, VTCN1 (PMID 25596134)
- AHR, SULT2A1, UGT1A6 (PMID 33811995)
- HAMP (PMID 19924283)

Oxygen deficiency results in increased phosphorylation of protein:
- ACACA, ACLY (PMID 26087400)
- AKT1, STAT3 (PMID 20153296)
- GSK3B, MAPK14 (PMID 30266538)
- MAPK1, MAPK3 (PMID 23728938)
- MAPK8, MAPK9 (PMID 19196431)
- MTOR, RPS6KB1 (PMID 20554536)
- EIF4EBP1 (PMID 34717917)
- FOXO1 (PMID 38666302)
- GJA1 (PMID 18665255)
- JAK2 (PMID 29685624)
- KDR (PMID 8537383)
- MYC (PMID 20046830)
- NFKBIA (PMID 17671207)
- RPS6 (PMID 23036488)
- SMAD2 (PMID 23725749)

Oxygen results in increased expression of mRNA:
- ABCA1, ATF4, CCL2, CCL5, CITED2, CXCL8, IL6, KLF4, NRIP1, TNF (PMID 27103661)
- CYP1A1, HMOX1, NQO1 (PMID 25831079)
- ACTA2, MRTFA (PMID 23517783)
- COL1A1, COL1A2 (PMID 21439370)
- GDF15 (PMID 28734801)
- IL1A (PMID 24024155)

Oxygen deficiency affects the expression of protein:
- CTNNB1, CYCS, HK2, LDHA, PKM, SLC16A3, SLC2A1, SLC2A3 (PMID 34900531)
- ABCA1 (PMID 32720422)
- ACSS2 (PMID 26087400)

Oxygen results in decreased expression of mRNA:
- BIRC5, CCNA1, CCNA2, CDC20, DHCR24, HSP90AA1, KPNA2, PLK1, SKP2, UBE2C (PMID 27103661)

Oxygen deficiency results in increased activity of protein:
- CASP3, CASP9 (PMID 15583868)
- MMP9, VEGFA (PMID 18674879)
- HIF1A (PMID 11090055)
- LOX (PMID 25044713)
- MAPK8 (PMID 10780954)
- MMP2 (PMID 22534113)
- PARP1 (PMID 27288104)
- XDH (PMID 16226770)

Oxygen results in increased expression of protein:
- CCL3, CCL4, HMOX1, NQO1, RELB, SOD1 (PMID 25831079)
- ACTA2 (PMID 23517783)
- GDF15 (PMID 28734801)
- IL1A (PMID 24024155)

Oxygen deficiency affects the localization of protein:
- ARNT, HIF1A (PMID 11739637)
- AHR (PMID 17599377)
- CTNNB1 (PMID 25297617)
- EPAS1 (PMID 24755467)
- HMOX1 (PMID 22545110)
- NFATC1 (PMID 19028555)
- NFKB1 (PMID 23452621)
- RELA (PMID 17468103)

Oxygen deficiency results in increased secretion of protein:
- IL1B, TNF (PMID 26974319)
- ANG (PMID 16490744)
- EDN1 (PMID 21926265)
- EPO (PMID 23958427)
- IL6 (PMID 35258167)
- LEP (PMID 12032628)
- NPPB (PMID 19542490)
- VEGFA (PMID 12147617)

Oxygen deficiency affects the activity of protein:
- AHR, ATF4, HIF1A, NFE2L2, PPARG, TP53, XBP1 (PMID 25596134)

Oxygen deficiency results in increased expression of:
- BRD2, BRD3, BRD4 (PMID 27292261)
- CA9 (PMID 21361354)
- ERO1A (PMID 12752442)
- HMMR-AS1 (PMID 35179300)

Oxygen deficiency results in decreased expression of mRNA modified form:
- MIR141, MIR200A, MIR200B, MIR200C, MIR429 (PMID 25351418)

Oxygen results in increased phosphorylation of protein:
- AKT1, MTOR, RPS6KB1, STAT3 (PMID 19587783)

Oxygen deficiency results in increased expression of protein modified form:
- AKT2, NOS3 (PMID 23452621)
- PARP1 (PMID 26540049)

Oxygen results in decreased expression of protein:
- ATF4 (PMID 14604972)
- DDIT4 (PMID 19587783)
- NFKBIA (PMID 11034997)

Oxygen deficiency results in increased cleavage of protein:
- CASP3, PARP1 (PMID 20530905)
- CASP9 (PMID 32298737)

Oxygen deficiency results in decreased secretion of protein:
- CCL2 (PMID 14652683)
- FGF21 (PMID 22917661)
- IL10 (PMID 26974319)

Oxygen deficiency results in decreased phosphorylation of protein:
- CDC25C, CDK1 (PMID 34648812)
- RPS6KB1 (PMID 34717917)

Oxygen deficiency results in decreased cleavage of mRNA:
- MIR200A, MIR200B, MIR429 (PMID 25351418)

Oxygen deficiency results in increased degradation of protein:
- MYC, USP28 (PMID 20046830)
- OPTC (PMID 22534113)

Oxygen affects the localization of protein:
- AHR (PMID 25831079)
- RELA (PMID 11034997)

Oxygen deficiency results in decreased acetylation of protein:
- CTNNB1, MYC (PMID 22245592)

Oxygen deficiency results in increased susceptibility to protein:
- CX3CL1, CXCL12 (PMID 17476338)

Oxygen deficiency affects the phosphorylation of protein:
- EIF4EBP1 (PMID 28684144)
- MTOR (PMID 26087400)

Oxygen deficiency results in increased stability of protein:
- HIF1A (PMID 11641398)
- TP53 (PMID 30381462)

Oxygen results in increased degradation of protein:
- HIF1A (PMID 19587783)
- NFKBIA (PMID 11034997)

Oxygen deficiency results in decreased activity of protein:
- NOS3 (PMID 18001528)
- SOD2 (PMID 12097231)

Oxygen results in increased activity of protein:
- PON1 (PMID 16391483)
- RHOA (PMID 21439370)

Oxygen deficiency affects the stability of protein:
- ATF4 (PMID 14604972)

Oxygen deficiency results in increased activity of promoter:
- CP (PMID 10777486)

Oxygen deficiency results in increased activity of mRNA:
- ENPP2 (PMID 19028555)

Oxygen deficiency results in increased abundance of protein:
- EPO (PMID 38876227)

Oxygen affects the degradation of protein:
- HIF1A (PMID 19384570)

Oxygen deficiency results in decreased degradation of protein:
- HIF1A (PMID 12376345)

Oxygen deficiency results in decreased lipidation of protein:
- MAP1LC3B (PMID 38909692)

Oxygen deficiency results in increased methylation of promoter:
- MLH1 (PMID 25043185)

Oxygen affects the expression of mRNA:
- NGF (PMID 19954754)

Oxygen results in decreased metabolism of protein:
- OTC (PMID 11161710)

Oxygen results in increased cleavage of protein:
- PARP1 (PMID 25831079)

Oxygen deficiency results in increased expression of protein mutant form:
- TP53 (PMID 29690507)

Interactions in context:
- MIR20A mRNA affects the reaction [Oxygen deficiency affects the expression of ABCA1 protein] (PMID 32720422)
- pyrazolanthrone inhibits the reaction [Oxygen deficiency results in increased expression of ABCB1 mRNA] (PMID 15604272)
- CA9 mutant form inhibits the reaction [[Oxygen deficiency results in increased expression of CA9 mRNA] which results in increased expression of ABCC2 mRNA] (PMID 26305601)
- [Oxygen deficiency results in increased expression of CA9 mRNA] which results in increased expression of ABCC2 mRNA (PMID 26305601)
- ABL1 protein mutant form results in increased metabolism of Oxygen (PMID 33070465)
- VULM 1457 inhibits the reaction [Oxygen deficiency results in increased expression of ACKR5 protein] (PMID 16474185)
- Metformin inhibits the reaction [Oxygen deficiency results in increased expression of ACSL1 mRNA] (PMID 33476677)
- Cytochalasin D inhibits the reaction [Oxygen results in increased expression of ACTA2 mRNA] (PMID 23517783)
- Cytochalasin D inhibits the reaction [Oxygen results in increased expression of ACTA2 protein] (PMID 23517783)
- diallyl trisulfide inhibits the reaction [[Oxygen deficiency co-treated with Oxygen] results in decreased expression of ACTA2 protein] (PMID 28157488)
- exoenzyme C3, Clostridium botulinum inhibits the reaction [Oxygen results in increased expression of ACTA2 mRNA] (PMID 23517783)
- exoenzyme C3, Clostridium botulinum inhibits the reaction [Oxygen results in increased expression of ACTA2 protein] (PMID 23517783)
- KL protein affects the reaction [Oxygen deficiency results in increased expression of ACTA2 protein] (PMID 35123992)
- MRTFA protein affects the reaction [Oxygen results in increased expression of ACTA2 mRNA] (PMID 23517783)
- MRTFA protein affects the reaction [Oxygen results in increased expression of ACTA2 protein] (PMID 23517783)
- [Oxygen deficiency co-treated with Oxygen] results in decreased expression of ACTA2 protein (PMID 28157488)
- Oxygen promotes the reaction [MRTFA protein binds to ACTA2 promoter] (PMID 23517783)
- pregna-4,17-diene-3,16-dione inhibits the reaction [Oxygen deficiency results in increased expression of ACTA2 protein] (PMID 35123992)
- RHOA protein affects the reaction [Oxygen results in increased expression of ACTA2 mRNA] (PMID 23517783)
- RHOA protein affects the reaction [Oxygen results in increased expression of ACTA2 protein] (PMID 23517783)
- Y 27632 inhibits the reaction [Oxygen results in increased expression of ACTA2 mRNA] (PMID 23517783)
- Y 27632 inhibits the reaction [Oxygen results in increased expression of ACTA2 protein] (PMID 23517783)
- Oxygen deficiency promotes the reaction [KDM1A protein binds to ACTB promoter] (PMID 25043185)
- Oxygen affects the reaction [AHR protein results in decreased expression of ACVRL1 mRNA] (PMID 27103661)
- 1-cyclopropyl-4-(4-((5-methyl-3-(3-(4-(trifluoromethoxy)phenyl)-1,2,4-oxadiazol-5-yl)-1H-pyrazol-1-yl)methyl)pyridin-2-yl)piperazine inhibits the reaction [Oxygen deficiency results in increased expression of ADM mRNA] (PMID 24403227)
- Cycloheximide promotes the reaction [Oxygen deficiency results in increased expression of ADM mRNA] (PMID 11032871)
- deguelin inhibits the reaction [Oxygen deficiency results in increased expression of ADM mRNA] (PMID 22745725)
- Oxygen deficiency inhibits the reaction [darinaparsin results in increased expression of ADM mRNA] (PMID 22535156)
- Polyphenols inhibits the reaction [Oxygen deficiency results in increased expression of ADM mRNA] (PMID 22279137)
- Propolis inhibits the reaction [Oxygen deficiency results in increased expression of ADM mRNA] (PMID 22279137)
- VULM 1457 inhibits the reaction [Oxygen deficiency results in increased expression of ADM2 mRNA] (PMID 16474185)
- Oxygen affects the reaction [AHR protein results in increased expression of ADRB2 mRNA] (PMID 27103661)
- AHR affects the susceptibility to Oxygen (PMID 27103661)
- AHR mutant form inhibits the reaction [Oxygen results in increased expression of CYP1A1 mRNA] (PMID 25831079)
- AHR mutant form inhibits the reaction [Oxygen results in increased expression of NQO1 mRNA] (PMID 25831079)
- AHR mutant form inhibits the reaction [Oxygen results in increased expression of NQO1 protein] (PMID 25831079)
- AHR mutant form inhibits the reaction [Oxygen results in increased expression of RELB protein] (PMID 25831079)
- AHR mutant form inhibits the reaction [Oxygen results in increased expression of SOD1 protein] (PMID 25831079)
- AHR mutant form promotes the reaction [Oxygen results in increased cleavage of PARP1 protein] (PMID 25831079)
- AHR mutant form promotes the reaction [Oxygen results in increased expression of CCL3 protein] (PMID 25831079)
- AHR mutant form promotes the reaction [Oxygen results in increased expression of CCL4 protein] (PMID 25831079)
- alpha-naphthoflavone inhibits the reaction [[Oxygen deficiency co-treated with Tetrachlorodibenzodioxin] results in decreased stability of AHR protein] (PMID 18072750)
- ARNT protein inhibits the reaction [Oxygen deficiency results in decreased activity of AHR protein] (PMID 24355420)
- [Methylcholanthrene co-treated with Oxygen deficiency] results in increased expression of AHR mRNA (PMID 33811995)
- Oxygen affects the reaction [AHR protein results in decreased expression of BAD mRNA] (PMID 27103661)
- Oxygen affects the reaction [AHR protein results in decreased expression of CALM1 mRNA] (PMID 27103661)
- Oxygen affects the reaction [AHR protein results in decreased expression of CCL2 mRNA] (PMID 27103661)
- Oxygen affects the reaction [AHR protein results in decreased expression of CCND2 mRNA] (PMID 27103661)
- Oxygen affects the reaction [AHR protein results in decreased expression of CDKN1A mRNA] (PMID 27103661)
- Oxygen affects the reaction [AHR protein results in decreased expression of KLF11 mRNA] (PMID 27103661)
- Oxygen affects the reaction [AHR protein results in decreased expression of MXD4 mRNA] (PMID 27103661)
- Oxygen affects the reaction [AHR protein results in decreased expression of SMAD3 mRNA] (PMID 27103661)
- Oxygen affects the reaction [AHR protein results in decreased expression of TNF mRNA] (PMID 27103661)
- Oxygen affects the reaction [AHR protein results in increased expression of ANXA1 mRNA] (PMID 27103661)
- Oxygen affects the reaction [AHR protein results in increased expression of CCL3 mRNA] (PMID 27103661)
- Oxygen affects the reaction [AHR protein results in increased expression of CCL5 mRNA] (PMID 27103661)
- Oxygen affects the reaction [AHR protein results in increased expression of CXCL10 mRNA] (PMID 27103661)
- Oxygen affects the reaction [AHR protein results in increased expression of FST mRNA] (PMID 27103661)
- Oxygen affects the reaction [AHR protein results in increased expression of KLF4 mRNA] (PMID 27103661)
- Oxygen affects the reaction [AHR protein results in increased expression of KPNA2 mRNA] (PMID 27103661)
- Oxygen affects the reaction [AHR protein results in increased expression of PRIM1 mRNA] (PMID 27103661)
- Oxygen affects the reaction [AHR protein results in increased expression of ZBTB16 mRNA] (PMID 27103661)
- Oxygen deficiency affects the reaction [3,4,5,3',4'-pentachlorobiphenyl results in increased activity of AHR protein] (PMID 24355420)
